liarozole
Homo sapiens, Comparative Toxicogenomics Database, MeSH C061121

Liarozole results in decreased activity of protein:
- CYP26A1 (PMID 15597402)

Interactions in context:
- [liarozole co-treated with Tretinoin] results in increased expression of CYP26A1 mRNA (PMID 21428449)
- liarozole promotes the reaction [Tretinoin results in increased expression of CYP26A1 mRNA] (PMID 21838328)

Effects on cell and tissue processes:
- liarozole analog affects cellular component organization, in Bone and Bones, Cell Line, Tumor (PMID 35483669)
- liarozole analog results in increased negative regulation of cell population proliferation, in Bone and Bones, Cell Line, Tumor (PMID 35483669)
- liarozole analog results in decreased retinoic acid catabolic process, in Bone and Bones, Cell Line, Tumor (PMID 35483669)
